Caption: Biosynthetic pathway of naringenin.
Paper: Gene Source Screening as a Tool for Naringenin Production in Engineered Saccharomyces cerevisiae. Rita Mark, et al. ACS Omega. 2019 Jul 31;4(7):12872-12879. PMC6682025, F1
Pathway figure: Biosynthetic pathway of naringenin
